Kinase: PIK3CD (phosphatidylinositol-4,5-bisphosphate 3-kinase catalytic subunit delta)
Organism: Homo sapiens
Source: PhosphoSitePlus kinase-substrate dataset
Notation: residue and position, then seven residues on each side, with modifiable residues in lower case

Substrates (1):
- PIK3CD (phosphatidylinositol-4,5-bisphosphate 3-kinase catalytic subunit delta): S1039 NWLAHNVsKDNRQ__ (in vitro)
